ythdf2 (ZFIN:ZDB-GENE-040426-948)
GO-CAM causal activity model. Organism: Danio rerio.

Annotated activities:
- ythdf2 acts causally upstream of or within negative regulation of Notch signaling pathway [mutant phenotype: PMID 28869969]
- ythdf2 acts causally upstream of or within hematopoietic stem cell proliferation [mutant phenotype: PMID 28869969]
- ythdf2 acts causally upstream of or within RNA catabolic process [mutant phenotype: PMID 28192787]
- ythdf2 acts causally upstream of or within mRNA catabolic process [mutant phenotype: PMID 28192787]